Candidate Homo sapiens genes, from OCR of the figure and alias matching: HLA-DRB1, HEY, MAT2A

Caption: The role of Helicobacter pylori infection in methionine metabolism. H. pylori is associated with a risk of folate and VB12 deficiencies (a), leading to impaired methionine regeneration in the 1C metabolism pathway. H. pylori can also induce gut microbiota dysbiosis and impaired bacterial-induced folate and methionine production (b). Dysregulation of methionine metabolism in the 1C metabolism pathway contributes to the occurrence of global DNA hypomethylation due to the increased Hcy level, which converts back to SAH, an allosteric inhibitor of DNMTs, to impair DNA methylation (c). The risk of global hypomethylation due to nutrient deficiencies in AG was evident in a study’s findings that demonstrated a high rate of methyl carbon incorporation, whereas the rate of incorporation decreased to become constant in GIM and dysplasia [65], which suggested the likelihood of methyl donor metabolism in GIM. MS: methionine synthase; SAM: S-Adenosylmethionine; SAH: S-Adenosylhomocysteine; Met: methionine; DNMT: DNA methyltransferase; Hcy: homocysteine; GH: global DNA hypomethylation; 5-MTHF: 5-methyl tetrahydrofolate. Red blocked arrow: blockage. Pointed arrow: process
Paper: Molecular Alterations in Gastric Intestinal Metaplasia Shed Light on Alteration of Methionine Metabolism: Insight into New Diagnostic and Treatment Approaches. Nigatu Tadesse Gebrehiwot, et al. Biomedicines. 2025 Apr;13(4). PMC12025106, F1
Pathway figure: Helicobacter pylori infection in methionine metabolism
